Caption: Model of AgNimB2 function in phagocytic pathways of An. gambiae. (A) The known BINT2 opsonin-mediated phagocytic pathway, whereby TEP4 acts upstream of BINT2 to mediate phagocytosis of Gram-negative bacteria. One hypothesis for AgNimB2’s action is by binding a TEP-opsonized bacterium and mediating its phagocytosis by then binding a membrane-bound receptor, which will interact with intracellular signaling molecules to mediate phagocytosis, such as CED5L. (B) The known LRP1 opsonin-mediated phagocytic pathway, with TEP3 and LRIM1 acting to mediate Gram-negative bacteria phagocytosis, and TEP1-coated mediating Gram-negative or positive bacterial phagocytosis via LRP1. One hypothesis for AgNimB2’s action is by acting to stabilize and mediate pathogen binding of TEP1 upstream of LRP1 or another pathway. LRP: Lipoteichoic acid recognition protein, TEP: thioester-containing protein.
Paper: Discovery and characterization of two Nimrod superfamily members in Anopheles gambiae. Janet Midega, et al. Pathog Glob Health. 2013 Dec;107(8):463-474. PMC4073527, F5
Pathway figure: Model of AgNimB2 function in phagocytic pathways of An
